A lipid-related gene of Mus musculus (LIPID MAPS Proteome Database).

GO function: ATP binding (IEA); eukaryotic translation initiation factor 2alpha kinase activity (IEA); protein kinase activity (IDA); protein serine/threonine kinase activity (IDA)
GO process: activation of cysteine-type endopeptidase activity involved in apoptotic process (IMP); bone mineralization (IMP); calcium-mediated signaling (IMP); chondrocyte development (IMP); endocrine pancreas development (IEA); endoplasmic reticulum organization (IMP); endoplasmic reticulum unfolded protein response (IDA); ER overload response (IEA); fat cell differentiation (IDA); insulin-like growth factor receptor signaling pathway (IMP); intrinsic apoptotic signaling pathway in response to endoplasmic reticulum stress (IMP); lactation (IMP); negative regulation of apoptotic process (IMP); negative regulation of gene expression (IMP); negative regulation of myelination (IMP); negative regulation of translation (IDA); negative regulation of translation in response to stress (IEA); pancreas development (IMP); positive regulation of endoplasmic reticulum stress-induced intrinsic apoptotic signaling pathway (IGI); positive regulation of protein binding (IMP); positive regulation of signal transduction (IDA); protein autophosphorylation (IDA); protein homooligomerization (IEA); protein phosphorylation (IDA); regulation of fatty acid metabolic process (IMP); skeletal system development (IMP); SREBP signaling pathway (IDA); translation (IDA)
GO component: cytoplasm (IDA); endoplasmic reticulum (IDA); endoplasmic reticulum membrane (IDA)
Domains: Protein kinase domain; Protein kinase-like domain; Quinonprotein alcohol dehydrogenase-like superfamily; Quinonprotein_ADH-like_fam; Serine/threonine-protein kinase, active site

This is Eif2ak3, eukaryotic translation initiation factor 2 alpha kinase 3 (Mus musculus).